C4 photosynthetic carbon assimilation cycle, NAD-ME type

Organisms with evidence: Amaranthus cruentus, Amaranthus hypochondriacus, Panicum miliaceum
Source: PlantCyc 17.0

Identifier: PWY-7115
Pathway class: Photosynthesis
Expected taxonomic range: Viridiplantae
References: PMID 4155265

Summary:
RUBISCO (ribulose bisphosphate carboxylase/oxygenase) has both carboxylase (photosynthetic CO2 fixation) and oxygenase (photorespiration) activities. The carboxylase activity requires high CO2/O2 ratio to fix CO2, whereas the oxygenase activity acts at a decreased CO2/O2 ratio. At the time when RUBISCO first evolved, atmospheric CO2 concentration was very high and favored its carboxylase activity. However, later in evolution, atmospheric O2 began to rise and RUBISCO's oxygenase activity increased while carboxylase activity decreased. At current CO2 levels, photorespiration can reduce photosynthesis by more than 40%. C4 plants have evolved to respond to lowered CO2 level. The C4 photosynthetic carbon assimilation cycle depends on a specific Kranz anatomy to transport CO2 from the mesophyll cells to bundle sheath cells via C4 acids. Once inside the bundle sheath cells, CO2 is released from the C4 acids and thus generates a much higher concentration of CO2 to achieve a suppression of photorespiration and maximization of photosynthesis. There are at least three variations of the C4 photosynthetic carbon assimilation cycle in plants, namely the NADP-ME, NAD-ME, or PEPCK type. The major difference between the NADP- and NAD-ME types is the cosubstrate (NADP v.s. NAD) used by the malic enzyme that releases CO2 from malate. The PEPCK type employs a phosphoenolpyruvate carboxykinase to release CO2 from the C4 acid oxaloacetate (OAA). Depicted here is the NAD-ME (NAD-malic enzyme) variant. Note that the pathway spans two cell types, mesophyll and bundle sheath cells. The initial CO2 fixation occurs in the mesophyll cells in the form of OAA which is subsequently converted to aspartate. Aspartate enters the bundle sheath cells and is converted to malate. CO2 is released from malate by a NAD-dependent malic enzyme. Pyruvate is converted to alanine and alanine returns to the mesophyll cells, where it is converted to pyruvate and subsequently replenishes phosphoenolpyruvate. Importantly, the Asp/Ala shuttle between the two cell types maintains the ammonia balance between mesophyll and bundle sheath cells.

Reactions in order:
1. 2-oxoglutarate + L-alanine <=> L-glutamate + pyruvate (EC 2.6.1.2; RXN-13698)
   enzyme: alanine transaminase [Megathyrsus maximus], gene not recorded. Note: Alanine aminotransferase activity, along with other C4 enzymes, was detected in leaf extracts of Panicum maximum. No further information is available about this enzyme's properties.
   enzyme: alanine transaminase [Panicum miliaceum], encoded by AlaAT-2; evidence: PMID 1450385. Note: A cDNA of putative alanine aminotransferase was cloned from the NAD-ME type C4 plant Panicum miliaceum. It was found to express in both mesophyll and bundle sheath cells, and the gene expression was light-inducible. The mRNA accumulation increased dramatically during greening in both cell types which is in agreement with its predicted role in C4 photosynthesis. No experimental information regarding enzyme property or activity of alanine transaminase from Panicum miliaceum or any other NAD-ME type C4 plant could be found in the literature.
   follows step 10, 9
2. pyruvate + phosphate + ATP <=> H+ + phosphoenolpyruvate + AMP + pyrophosphate (EC 2.7.9.1; PYRUVATEORTHOPHOSPHATE-DIKINASE-RXN)
   enzyme: pyruvate, phosphate dikinase [Zea mays], encoded by pdk1 cytosol (Zm00001d038163); located in plastid stroma, cytosol; evidence: PMID 3006590, 1668653, 19329568. Note: Very abundant in leaves. Levels are higher in mesophyll cells, but also occurs in bundle sheath cells. Activity requires light to be active, and rapidly responds to light intensities. A bifunctional PDK regulatory protein phosphorylates a threonine in the active site, and also, dephosphorylates the same PDK threonine. The unphosphorylated protein is active. The chloroplastic isoform encoded by pdk1 has an additional 65 amino acids over the cytosolic isoform encoded by pdk1 cytosol, and transcribed from a different pdk1 promoter. The mature chloroplast isoform is nearly identical to the cytosolic save for the first 10 amino acids (66-75 on the plastid form). The cytosolic isoform, read from a different promoter on the pdk1 gene, is prevalent in late endosperm development, and functions distinct from the canonical C4-PDK, encoded in the pdk1 cytosol transcript.
   enzyme: pyruvate phosphate dikinase [Megathyrsus maximus], gene not recorded
   follows step 8
3. phosphoenolpyruvate + hydrogen carbonate => phosphate + oxaloacetate (EC 4.1.1.31; PEPCARBOX-RXN)
   enzyme: phosphoenolpyruvate carboxylase [Amaranthus hypochondriacus], gene not recorded; activated by phosphate
   enzyme: phosphoenolpyruvate carboxylase [Megathyrsus maximus], gene not recorded; evidence: PMID 17337522. Note: In Panicum maximum, two critical enzymes of the C4 pathway phosphoenolpyruvate carboxylase (PEPC) and phosphoenolpyruvate carboxykinase (PEPCK) were found to be coordinately regulated by light and CO2. Under high light intensity and high CO2 concentrations, PEPC was maximally phosphorylated which led to its maximum activation. Under the same conditions, PEPCK was dephosphorylated which however led to its activation. The two enzymes showed very similar but inverse pattern of phosphorylation in response to light and CO2. In addition, the PEPC activity from Panicum maximum was found to be cold-sensitive. Assay of an unpurified protein extracts indicated a loss of 40-60% activity after a cold treatment (45 min or 60 min incubation at 0 degree, Celsius).
   enzyme: phosphoenolpyruvate carboxylase [Panicum miliaceum], gene not recorded
   enzyme: phosphoenolpyruvate carboxylase, gene not recorded; activated by phosphoenolpyruvate, glycine (allosteric), β-D-glucose 6-phosphate (allosteric); inhibited by L-aspartate (allosteric), (S)-malate (allosteric); evidence: PMID 10652147, 10531501, 3355158. Note: There are at least three isozymes of phosphoenolpyruvate carboxylase (PEPC) in maize, the C3 form (involved in C3 photosynthesis, Calvin cycle), the C4 form (involved in C4 photosynthesis, described here), and the root form. The C4 PEPC is located in the cytosol of mesophyll cells of leaves and is encoded by the maize pep1 gene. The C4 PEPC is reversibly regulated by phosphorylation. It is phosphorylated at a conserved N-terminal serine during the day time to become a more active form and dephosphorylated during the night to a less active form.
   enzyme: phosphoenolpyruvate carboxylase [Arabidopsis thaliana], encoded by PPC3 (AT3G14940); evidence: PMID 17894783, 20202167. Note: Phosphoenolpyruvate carboxylase (PEPC) is an enzyme often associated with photosynthesis in C4 plants such as Zea mays (see ZmPEPC). However, in C3 plants, such as Arabidopsis thaliana col, this enzyme may also play a role in several processes such as replenishing depleted TCA cycle compounds that have been used for nitrogen assimilation or providing carbon skeletons for nitrogen remobilization during senescence [PMID 17894783, 20202167]. There are two types of PEPCs found in plants. This PPC3 enzyme is one of three "plant-type PEPCs" found in Arabidopsis thaliana col. Overexpression of this enzyme in E.coli increased the PEP carboxylase activity of the extract indicating that this protein does have catalytic activty. Interestingly, PPC3 and the other plant-type PEPCs may interact with with bacterial-type PEPCs to form complexes that allow PEPC activity to persist under conditions that would normally inhibit plant-type PEPC activity. Arabidopsis has one bacterial-type PEPC, PPC4. When expressed alone in E.coli this protein had no PEPC activity. However, when the RcPPC4 ortholog from Ricinus communis (castor bean) was incubated with PPC3 from Arabidopsis, an active heterooligomeric complex with novel PEPC enzymatic properties was generated. This supports the previous finding of this type of heterooligomeric complex in vivo in castor bean. Further work will be required to determine if a similar complex is formed in Arabidopsis, and, if so, what its enzymatic properties and biological significance are.
4. L-glutamate + oxaloacetate <=> L-aspartate + 2-oxoglutarate (EC 2.6.1.1; RXN-13697)
   enzyme: aspartate transaminase [Panicum miliaceum], encoded by AAT2; located in cytosol. Note: Three isoforms of aspartate transaminase were found in Panicum miliaceum. This is the cytosolic isoform.
   enzyme: aspartate aminotransferase [Megathyrsus maximus], gene not recorded
   follows step 6
5. L-aspartate => L-aspartate (TRANS-RXN-373; transport across a membrane, sides not stored in this copy)
   no enzyme is linked to this step in the database
6. L-aspartate + 2-oxoglutarate <=> oxaloacetate + L-glutamate (EC 2.6.1.1; ASPAMINOTRANS-RXN)
   enzyme: aspartate transaminase [Arabidopsis thaliana], encoded by ACS12 (AT5G51690); evidence: PMID 12968022. Note: When recombinantly expressed in E. coli, this enzyme was shown not to have ACS activity.
   enzyme: aspartate transaminase [Arabidopsis thaliana], encoded by ASP2 (AT5G19550); located in cytosol; evidence: PMID 12068109. Note: Two genes, ASP2 and ASP4, encode cytosolic aspartate aminotransferase (AAT). ASP2 encodes the major cytosolic isoform. ASP2 mutants have less than 6% cytosolic AAT activity. One of the ASP2 mutants, aat2-2, shows a reduction of aspartate level in light-grown plants, and a reduction of aspartate-derived asparagine level in dark-grown plants. It supports the model that ASP2 is responsible for synthesizing the bulk of aspartate in the light, which supplies the precursor for asparagine synthesis in the dark. In addition, the aat2-2 mutant has a dramatic decrease in aspartate and asparagine levels in siliques, indicating it is also responsible for aspartate and asparagine synthesis for seed storage.
   enzyme: Aspartate aminotransferase 3, chloroplastic, encoded by AT5G11520
   enzyme: aspartate transaminase [Arabidopsis thaliana], encoded by ASP1 (AT2G30970); located in mitochondrion
   enzyme: aspartate transaminase [Arabidopsis thaliana], encoded by ACS10 (AT1G62960); evidence: PMID 12968022
   enzyme: Aspartate aminotransferase, cytoplasmic isozyme 2, encoded by AT1G62800
   enzyme: aspartate aminotransferase [Megathyrsus maximus], gene not recorded
   enzyme: Bifunctional aspartate aminotransferase and glutamate/aspartate-prephenate aminotransferase [Arabidopsis thaliana], encoded by AT2G22250; located in plastid
   enzyme: aspartate transaminase [Arabidopsis thaliana], encoded by ASP5 (AT4G31990); located in plastid
   enzyme: aspartate transaminase [Panicum miliaceum], encoded by AAT3; located in mitochondrion. Note: Three isoforms of aspartate transaminase were found in Panicum miliaceum. This is the mitochondrial isoform.
   enzyme: aspartate transaminase [Zea mays], encoded by Zm00001d018386; located in plastid stroma; evidence: PMID 23933881, 22186372, 1200976. Note: Likely plastidic, based on sequence. Of 5 members of the maize GOT family, the only isoform found at high levels of protein in mature green leaf lamina at V8 growth stage. It plays a major role in maize photosynthesis, with aspartate accounting for 1/4 of fixed C02 sent to bundle sheath cells for subsequent decarboxylation. The other GOT members include GDQC-108917,GDQC-107064,GDQC-106766, and GDQC-113402, first described by.
   follows step 4
7. oxaloacetate + NADH + H+ <=> (S)-malate + NAD+ (EC 1.1.1.37; MALATE-DEH-RXN)
   enzyme: malate dehydrogenase [Arabidopsis thaliana], encoded by pNAD-MDH (AT3G47520); located in chloroplast; evidence: PMID 9774405. Note: The protein encoded by the Arabidopsis thaliana MDH gene was expressed in E. coli. Crude extracts were shown to have malate dehydrogenase activity. The protein was shown to be found in chloroplasts.
   enzyme: malate dehydrogenase (NAD) [Arabidopsis thaliana], encoded by pNAD-MDH (AT3G47520); located in chloroplast; evidence: PMID 9774405. Note: The protein encoded by the Arabidopsis thaliana MDH gene was expressed in E. coli. Crude extracts were shown to have malate dehydrogenase activity. The protein was shown to be found in chloroplasts.
   enzyme: malate dehydrogenase [Arabidopsis thaliana], encoded by mMDH1 (AT1G53240); located in mitochondrion; evidence: PMID 20876337. Note: mMDH1 is one of two mitochondrial malate dehydrogenases in Arabidopsis thaliana, based on a mutant analysis that shows a 30% reduction in total leaf malate dehydrogenase activity in mmdh1-2 mutants. In addition, an mmdh1-2 mmdh2-1 double mutant has 40% lower levels of leaf malate dehydrogenase activity suggesting that both mMDH1 and mMDH2 are active malate dehydrogenases in Arabidopsis. The larger contribution of mMDH1 to the malate dehydrogenase activity is consistent with it being the major isoform found in mitochondria according to proteomic analyses [PMID 18385124, 11743115]. The activity of this enzyme was additionally demonstrated when reintroduction of 35S:mMDH1 into the double mutant restored whole leaf malate dehydrogenase activity. The exclusive mitochondrial localization of these two MDH family members is further supported by the observation thatmmdh1-2 mmdh2-1 double mutants have no detectable mitochondrial malate dehydrogenase activity. They have several other abnormalities, such as slow growth, reduced mitochondrial oxidation, and reduced net carbon dioxide assimilation. Some aspects of the mmdh1-2 mmdh2-1 double mutant's phenotype indicate that the mMDHs in Arabidopsis may act primarily on OAA to promote malate formation in vivo.
   enzyme: malate dehydrogenase (NAD) [Medicago sativa], encoded by cMDH
   enzyme: malate dehydrogenase [Triticum aestivum], encoded by cyMDH
   enzyme: malate dehydrogenase [Arabidopsis thaliana], encoded by PMDH1 (AT2G22780); located in peroxisome; evidence: PMID 17376163. Note: The cDNA encoding a peroxisomal malate dehydrogenase (PMDH1) was identified and characterized in Arabidopsis thaliana. It could be demonstrated that the enzyme is involved in fatty acid β-oxidation through providing NAD to the enzymatic conversion of fatty acyl CoA to acetyl CoA. The enzyme does not participate directly in the glyoxylate cycle as previously discussed.
   enzyme: malate dehydrogenase [Arabidopsis thaliana], encoded by mMDH2 (AT3G15020); located in mitochondrion; evidence: PMID 20876337. Note: mMDH2 is one of two mitochondrial malate dehydrogenases in Arabidopsis thaliana. Although an mdh2-1 mutant does not have an obviously aberrant phenotype, an mmdh1-2 mmdh2-1 double mutant has lower levels of leaf malate dehydrogenase activity (40% reduction) compared to an mmdh1-2 mutant (30% reduction), suggesting that both mMDH1 and mMDH2 are active malate dehydrogenases in Arabidopsis. The larger contribution of mMDH1 to the malate dehydrogenase activity is consistent with it being the major isoform found in mitochondria according to proteomic analyses [PMID 18385124, 11743115]. The exclusive mitochondrial localization of these two MDH family members is further supported by the observation thatmmdh1-2 mmdh2-1 double mutants have no detectable mitochondrial malate dehydrogenase activity. They have several other abnormalities, such as slow growth, reduced mitochondrial oxidation, and reduced net carbon dioxide assimilation. Some aspects of the mmdh1-2 mmdh2-1 double mutant's phenotype indicate that the mMDHs in Arabidopsis may act primarily on OAA to promote malate formation in vivo.
   enzyme: malate dehydrogenase (NAD) [Spinacia oleracea], gene not recorded
   enzyme: malate dehydrogenase (NAD) [Amaranthus cruentus], gene not recorded
   enzyme: malate dehydrogenase [Arabidopsis thaliana], encoded by PMDH2 (AT5G09660); located in peroxisome; evidence: PMID 17376163. Note: The cDNA encoding a peroxisomal malate dehydrogenase (PMDH2) was identified and characterized in Arabidopsis thaliana. It could be demonstrated that the enzyme is involved in fatty acid β-oxidation through providing NAD to the enzymatic conversion of fatty acyl CoA to acetyl CoA. The enzyme does not participate directly in the glyoxylate cycle as previously discussed.
   follows step 3
8. (S)-malate + NAD+ => pyruvate + CO2 + NADH (EC 1.1.1.38; 1.1.1.39-RXN)
   enzyme: malic enzyme (NAD) [Urochloa panicoides], gene not recorded; located in mitochondrion
   enzyme: NAD-dependent malate dehydrogenase (decarboxylating) [Arabidopsis thaliana], encoded by AT2G13560; located in mitochondrion; evidence: PMID 19807880, 18223148, 15028209, 20528775. Note: NAD-ME1 is an NAD-dependent malic enzyme (NAD-ME) that does not act on oxaloacetate, indicating that it belongs to EC 1.1.1.39. It is a member of the alpha family of NAD-MEs in plants. It appears to function as a homodimer or as a heterodimer with the beta-type NAD-ME2 (At4g00570) based on experiments done in vitro and in vivo. The three different dimeric complexes that can be made from these two protiens have distinct expression patterns, regulatory interactions, and kinetic mechanisms [PMID 20133948, 20528775]. Several lines of evidence, including direct experimentation indicate that NAD-ME1 is a mitochondrial protein [PMID 18223148, 14671022, 17137349] but there is at least one report of this enzyme being associated with the chloroplast. Expression of transcripts for this enzyme can be detected in all organs tested including leaves, stems, flowers, and roots. Notably, NAD-ME1 transcript and protein levels are higher during the night than during the day and metabolomic analysis of nad-me1.1 / nad-me2.1 double mutants indicate that this protein might play an important role in nocturnal metabolism. The apparent kcat for this complex was measured as 31.1s^-1. The kcat/Km values were 60.2 s^-1 mM^-1 (NAD+) and 10.3 s^-1 mM^-1 ((S)-malate). When (S)-malate is held at a fixed saturating level and the amount of NAD+ is varied, the activity of NAD-ME1 in the direction of malate decarboxylation showed a hyperbolic response. But, when NAD+ is held at a fixed saturating level and the amount of (S)-malate is varied, a sigmoidal behaviour was observed [PMID 20528775, 20133948]. The two different homodimeric enzymes appear to have different kinetic mechanisms. For NAD-ME1 the substrates bind randomly but have a favored kinetic route. In the case of NAD-ME2, the enzyme catalyzes the reaction via a sequential ordered mechanism. However, none of the complexes appear to catalyze the reductive carboxylation of pyruvate under physiological conditions.
   enzyme: NAD-dependent malate dehydrogenase (decarboxylating) [Arabidopsis thaliana], encoded by AT4G00570; evidence: PMID 19807880, 18223148, 15028209, 20528775. Note: NAD-ME2 is an NAD-dependent malic enzyme (NAD-ME) that does not act on oxaloacetate, indicating that it belongs to EC 1.1.1.39. It is a member of the beta family of NAD-MEs in plants. It appears to function as a homodimer or as a heterodimer with the alpha-type NAD-ME1 (At2g13560) based on experiments done in vitro and in vivo. The three different dimeric complexes that can be made from these two protiens have distinct expression patterns, regulatory interactions, and kinetic mechanisms [PMID 20133948, 20528775]. Several lines of evidence, including direct experimentation indicate that NAD-ME2 is a mitochondrial protein [PMID 18223148, 14671022, 17137349] but there is at least one report of this enzyme being associated with the chloroplast. Expression of transcripts for this enzyme can be detected in all organs tested including leaves, stems, flowers, and roots. Notably, NAD-ME2 transcript and protein levels are higher during the night than during the day and metabolomic analysis of nad-me1.1 / nad-me2.1 double mutants indicate that this protein might play an important role in nocturnal metabolism. The apparent kcat for this complex was measured as 44.1s^-1. The kcat/Km values were 88.2 s^-1 mM^-1 (NAD+) and 14.7 s^-1 mM^-1 ((S)-malate). The kinetic behavior of this enzyme is hyperbolic for NAD+ and (S)-malate [PMID 20133948, 20528775]. The two different homodimeric enzymes appear to have different kinetic mechanisms. For NAD-ME1 the substrates bind randomly but have a favored kinetic route. In the case of NAD-ME2, the enzyme catalyzes the reaction via a sequential ordered mechanism. However, none of the complexes appear to catalyze the reductive carboxylation of pyruvate under physiological conditions.
   enzyme: malic enzyme (NAD) [Panicum miliaceum], gene not recorded; activated by coenzyme A, acetyl-CoA; located in mitochondrion
   enzyme: NAD-dependent malate dehydrogenase (decarboxylating) [Arabidopsis thaliana], encoded by AT2G13560 + AT4G00570; located in mitochondrion; evidence: PMID 18223148, 15028209, 20133948, 20528775. Note: NAD-ME1 and NAD-ME2 are two NAD-dependent malic enzymes (NAD-ME) that do not act on oxaloacetate, indicating that they belong to EC 1.1.1.39. NAD-ME1 is a member of the alpha family of NAD-MEs in plants and NAD-ME2 is a member of the beta family. Each of these proteins appears to function as a homodimer, but they can also heterodimerize according to experiments done in vitro and in vivo [PMID 18223148, 20133948, 20528775]. The three different dimeric complexes that can be made from these two protiens have distinct expression patterns, regulatory interactions, and kinetic mechanisms [PMID 20133948, 20528775]. Several lines of evidence, including direct experimentation indicate that NAD-ME1 and NAD-ME2 are mitochondrial proteins [PMID 18223148, 14671022, 17137349] but there is at least one report of each of these enzymes being associated with the chloroplast. Expression of transcripts for these enzyme can be detected in all organs tested including leaves, stems, flowers, and roots. However, finer scale analyses indicated some differences in expression between the two monomers that may impact where the different complexes are found. For instance, only NAD-ME2 homodimers are expected to be present in anthers. Notably, NAD-ME1 and NAD-ME2 transcript and protein levels are higher during the night than during the day and metabolomic analysis of nad-me1.1 / nad-me2.1 double mutants indicate that these proteins might play an important role in nocturnal metabolism. The apparent kcat for this complex was measured as 39.0 s^-1. The kcat/Km values were 67.0 s^-1 mM^-1 (NAD+) and 14.2 s^-1 mM^-1 ((S)-malate). When (S)-malate is held at a fixed saturating level and the amount of NAD+ is varied, the activity of NAD-MEH in the direction of malate decarboxylation showed a hyperbolic response. But, when NAD+ is held at a fixed saturating level and the amount of (S)-malate is varied, a sigmoidal behaviour was observed [PMID 20528775, 20133948]. None of the complexes appear to catalyze the reductive carboxylation of pyruvate under physiological conditions.
   enzyme: malic enzyme (NAD) [Amaranthus cruentus], gene not recorded
9. pyruvate + L-glutamate <=> L-alanine + 2-oxoglutarate (EC 2.6.1.2; ALANINE-AMINOTRANSFERASE-RXN)
   enzyme: alanine:2-oxoglutarate aminotransferase [Arabidopsis thaliana], encoded by AOAT1 (AT1G23310); located in peroxisome; evidence: PMID 12631323, 12529529. Note: AOAT1 (GGAT1) is peroxisomal located. Knock-out plants have reduced activity of AOAT, GPAT (glutamate:pyruvate aminotransferase), AGAT (alanine:glyoxylate aminotransferase) and GGAT (glutamate:glyoxylate aminotransferase). The GGAT and AGAT activities were reduced most drastically. These indicate AOAT1 is primarily involved in photorespiration. Similary, AOAT2 (GGAT2), which is predicted to be located in the peroxisome, is likely involved in photorespiration. In vitro assay of the recombinant proteins indicated that GGAT1 and GGAT2 have four aminotransferase activities, namely GGAT, AGAT, GPAT and AOAT. The two recombinant proteins exhibited very similar Km values towards amino acid substrates glutamate and alanine, as well as the oxoacid substrates glyoxylate, pyruvate and 2-oxoglutarate.
   enzyme: alanine transaminase [Arabidopsis thaliana], encoded by AOAT1 (AT1G23310); located in peroxisome; evidence: PMID 12631323, 12529529. Note: AOAT1 (GGAT1) is peroxisomal located. Knock-out plants have reduced activity of AOAT, GPAT (glutamate:pyruvate aminotransferase), AGAT (alanine:glyoxylate aminotransferase) and GGAT (glutamate:glyoxylate aminotransferase). The GGAT and AGAT activities were reduced most drastically. These indicate AOAT1 is primarily involved in photorespiration. Similary, AOAT2 (GGAT2), which is predicted to be located in the peroxisome, is likely involved in photorespiration. In vitro assay of the recombinant proteins indicated that GGAT1 and GGAT2 have four aminotransferase activities, namely GGAT, AGAT, GPAT and AOAT. The two recombinant proteins exhibited very similar Km values towards amino acid substrates glutamate and alanine, as well as the oxoacid substrates glyoxylate, pyruvate and 2-oxoglutarate.
   enzyme: L-alanine:2-oxoglutarate aminotransferase [Arabidopsis thaliana], encoded by TAA1 (AT1G70560); evidence: PMID 18394996, 18394997. Note: The TAA1 protein is involved in the formation of indole-3-pyruvate, a precursor to indole-3-acetate (IAA), a biologically important auxin that acts as a phytohormone in many plant species [PMID 18394996, 18394997, 15749753]. In vitro assays reveal that this pyridoxal 5'-phosphate (PLP)-dependent aminotransferase can act on a number of different L-amino acids, including L-phenylalaine, L-tyrosine, L-leucine, L-alanine, L-methionine, and L-glutamine using either pyruvate or 2-oxoglutarate as a cosubstrate. However, enzymatic assays, in silico docking experiments, and mutant phenotypic analyses all suggest that L-tryptophan is the in vivo substrate for this enzyme [PMID 18394996, 18394997]. TAA1 has a Km of 0.29 mM and a Vmax of 12.9 μM/min when tested with L-tryptophan and pyruvate. It is unclear whether pyruvate or 2-oxoglutarate is the more biologically relevant cosubstrate for this enzyme. The gene encoding this protein was identified in screens for shade avoidance mutants and mutants with a weak ethylene insensitivity suggesting that the auxin synthesized through a TAA1-mediated pathway is particularly important for the responses to specific environmental and hormonal stimuli. In addition, normal developmental processes, such as embryogenesis, that require proper auxin levels, are disrupted when TAA1 and one or more of its closely related family members (i.e. TAR1 and TAR2) are knocked-out in Arabidopsis plants. This enzyme activity appears to be widely distributed in the plant kingdom, based on the ability of enzymatic extracts from 30 different species distributed among 16 families, to catalyze the formation of IPA in a transaminase reaction. Three species of algae also have this activity.
   enzyme: alanine transaminase [Megathyrsus maximus], gene not recorded. Note: Alanine aminotransferase activity, along with other C4 enzymes, was detected in leaf extracts of Panicum maximum. No further information is available about this enzyme's properties.
   enzyme: alanine transaminase [Arabidopsis thaliana], encoded by AOAT4 (AT1G17290); located in cytosol; evidence: PMID 17319845. Note: Expression of AlaAT1 and AlaAT2 (AOAT4 and AOAT3, respectively) are induced under hypoxic conditions, oxygen stress. Comparison of the AlaAT1 knock-out mutants with wild type plants for alanine concentration changes over hypoxic stress and the subsequent recovery indicated that AlaAT1 is primarily involved in alanine breakdown during recovery from low oxygen stress. Alanine biosynthesis under hypoxia does not require AlaAT1 activity.
   enzyme: alanine transaminase [Panicum miliaceum], encoded by AlaAT-2; evidence: PMID 1450385. Note: A cDNA of putative alanine aminotransferase was cloned from the NAD-ME type C4 plant Panicum miliaceum. It was found to express in both mesophyll and bundle sheath cells, and the gene expression was light-inducible. The mRNA accumulation increased dramatically during greening in both cell types which is in agreement with its predicted role in C4 photosynthesis. No experimental information regarding enzyme property or activity of alanine transaminase from Panicum miliaceum or any other NAD-ME type C4 plant could be found in the literature.
   enzyme: Alanine aminotransferase 2, mitochondrial, encoded by AT1G72330
   enzyme: alanine transaminase [Zea mays], encoded by alt7, alt8 (Zm00001d007937)
   enzyme: alanine:2-oxoglutarate aminotransferase [Arabidopsis thaliana], encoded by AOAT2 (AT1G70580); located in peroxisome; evidence: PMID 12529529. Note: In vitro assay of the recombinant proteins indicated that GGAT1 and GGAT2 have four aminotransferase activities, namely GGAT, AGAT, GPAT and AOAT. The two recombinant proteins exhibited very similar Km values towards amino acid substrates glutamate and alanine, as well as the oxoacid substrates glyoxylate, pyruvate and 2-oxoglutarate. AOAT2 (GGAT2), which is predicted to be located in the peroxisome, is likely involved in photorespiration.
   enzyme: alanine transaminase [Arabidopsis thaliana], encoded by AOAT2 (AT1G70580); located in peroxisome; evidence: PMID 12529529. Note: In vitro assay of the recombinant proteins indicated that GGAT1 and GGAT2 have four aminotransferase activities, namely GGAT, AGAT, GPAT and AOAT. The two recombinant proteins exhibited very similar Km values towards amino acid substrates glutamate and alanine, as well as the oxoacid substrates glyoxylate, pyruvate and 2-oxoglutarate. AOAT2 (GGAT2), which is predicted to be located in the peroxisome, is likely involved in photorespiration.
   follows step 1
10. L-alanine => L-alanine (TRANS-RXN-399; transport across a membrane, sides not stored in this copy)
   no enzyme is linked to this step in the database
11. CO2 + H2O <=> hydrogen carbonate + H+ (EC 4.2.1.1; RXN0-5224)
   enzyme: carbonic anhydrase [Chlamydomonas reinhardtii], encoded by Cre12.g485050; evidence: PMID 17557885. Note: carbonic anhydrase 6, beta type, choroplast stroma localization: chloroplast stroma MapMan: 8.3 TCA / org. transformation.carbonic anhydrases  CATALYTIC ACTIVITY: H(2)CO(3) = CO(2) + H(2)O. SIMILARITY: Belongs to the beta-class carbonic anhydrase family.
   enzyme: carbonate dehydratase [Zea mays], encoded by Zm00001d044096, cah1 (Zm00001d044099)

Genes (33): AlaAT-2, pdk1 cytosol, PPC3, AAT2, ACS12, ASP2, AT5G11520, ASP1, ACS10, AT1G62800, AT2G22250, ASP5, AAT3, Zm00001d018386, pNAD-MDH, mMDH1, cMDH, cyMDH, PMDH1, mMDH2, PMDH2, AT2G13560, AT4G00570, AOAT1, TAA1, AOAT4, AT1G72330, alt7, AOAT2, alt8, Cre12.g485050, Zm00001d044096, cah1
